References for The Hydrogel-conducting Polymer Asymmetric Heterogeneous Membrane (HPAHM) Family (TC 1.D.88)

Bao, B., J. Hao, X. Bian, X. Zhu, K. Xiao, J. Liao, J. Zhou, Y. Zhou, and L. Jiang. (2017). 3D Porous Hydrogel/Conducting Polymer Heterogeneous Membranes with Electro-/pH-Modulated Ionic Rectification. Adv Mater. [Epub: Ahead of Print]